Pathway figure: Comparative Analysis of the Morphological, Physiological, Proteomic, and Metabolic Mechanisms of the “Biloxi” Blueberry Response to Shade Stress
Paper: Comparative Analysis of the Morphological, Physiological, Proteomic, and Metabolic Mechanisms of the “Biloxi” Blueberry Response to Shade Stress. Yaqiong Wu, et al. Front Plant Sci. 2022;13:877789. PMC9111170, F7

Caption: Protein expression patterns of flavonoid biosynthesis pathway members in blueberry. The fold changes (between −0.1 and −0.5) of differentially expressed proteins among different groups, including T1 vs. CK, T2 vs. CK and T2 vs. T1, are shown.
